Transcripts relating to the classical complement pathway are overabundant in subclinical and active TB
Complement pathway gene activation and rising circulating immune complexes characterize early disease in HIV-associated tuberculosis. Hanif Esmail, et al. Proc Natl Acad Sci U S A. 2018 Jan 30;115(5):E964-E973. PMC5798330, F2

Transcripts relating to the classical complement pathway are overabundant in subclinical and active TB. (A) Top four enriched canonical pathways listed by significance (P < 0.05, Fisher’s exact) for the 893-transcript signature of active TB shown. The bar chart shows the proportion of these pathways represented in the 893-, 203-, and 82-transcript signatures. (B) Schematic of the complement pathway, created using Ingenuity Pathway Analysis software, showing components of the pathway with overabundant transcripts in active (n = 15) and subclinical TB (n = 10) compared with latent TB (n = 25) (in pink). Box and whisker plots show normalized expression of complement components SERPING1 and C1QB (part of 82-transcript signature) and C2 and C5 (part of 203-transcript signature) by TB disease state. (C) Box and whisker plots show normalized expression of Ig-related transcripts FCGBP and FCGR1C (part of 82-transcript signature) and FCGR1A and FCGR1B (part of 203-transcript signature) by TB disease state.

Text mining of the figure suggests these Homo sapiens genes: IL6, C3, C1QB, MASP2, MASP1, C4B, C4A, SERPING1, CR1, C2, C5, C7, C6, C9, CD59, CR2, FCGBP, FCGR1A
